Subunit: MTHFD1
Organism: Homo sapiens

Complexes listed under this subunit:
MTHFD1 x2 [PDB; PDB:9itd, PDB:1dib, PDB:1a4i, PDB:9isr, PDB:6ecr, PDB:9iuo, PDB:9isl, PDB:1dig]